Pathway figure: Network contains downregulated genes and identified around NFKB gene
Paper: Gene network and canonical pathway analysis in prostate cancer: a microarray study. Hakan Savli, et al. Exp Mol Med. 2008 Apr 30;40(2):176-185. PMC2679302, Figure 2
Possible Homo sapiens genes, matched automatically to the figure's text: MADD, HLA-F, PYCARD, SAA1

Caption: Network contains downregulated genes and identified around NFKB gene. Top functions of the genes were related to cellular assembly and organization, connective tissue development and function, neurological disease. Node (gene) and edge (gene relationship) symbols were described in the bottom part of the figure. The intensity of the node color (green) indicated the degree of downregulation. Genes in uncolored notes were not identified as differentially expressed in our experiment and were integrated into the computationally generated networks on the basis of the evidence stored in the IPA knowledge memory indicating a relevance to this network. The node shapes denote enzymes, phosphatases, kinases, peptidases, G-protein coupled receptor, transmembrane receptor, cytokines, growth factor, ion channel, transporter, translation factor, nuclear receptor, transcription factor and other.
